Curated chemical-gene interactions, Comparative Toxicogenomics Database
Organism: Salmo salar

Effects on cell and tissue processes:
- [Dichlorodiphenyl Dichloroethylene affects regulation of cellular amino acid metabolic process] which results in decreased abundance of the compound, in Hepatocytes, Cells, Cultured (PMID 29148584)

Compound: Ornithine (MeSH D009952)
